MNXR176613: pyrogallol dioxygenase

Reaction: 1,2,3-trihydroxybenzene + O2 = 2 H(+) + (2E,4Z)-2-hydroxyhexa-2,4-dienedioate
Mass and charge balanced.
Compounds:
- 1,2,3-trihydroxybenzene (MNXM1775; chebi:16164), C6H6O3, charge 0, SMILES OC1=CC=CC(O)=C1O
- O2 (MNXM735438; chebi:15379), O2, charge 0, SMILES O=O
- H(+) (MNXM1; mnx:PROTON), H, charge 1, SMILES [H+]
- (2E,4Z)-2-hydroxyhexa-2,4-dienedioate (MNXM730246; chebi:64016), C6H4O5, charge -2, SMILES O=C([O-])/C=C\C=C(\O)C(=O)[O-]
EC numbers: 1.13.11.-

The same reaction in each source database:
- ModelSEED rxn23442 (pyrogallol dioxygenase; RXN-13173.c): O2 + Pyrogallol = 2 H+ + 2-Hydroxymuconate
